EC 1.18.1.2: ferredoxin-NADP+ reductase (BRENDA) (part 7 of 18)
Reaction: 2 reduced ferredoxin + NADP+ + H+ = 2 oxidized ferredoxin + NADPH

Activators (+):
- acceptors enhance the oxidation reaction several fold, e.g. ferredoxin, flavodoxin, viologens, nitro derivatives, and quinones, that can readily engage in oxygen-dependent redox cycling leading to formation of superoxide; Spinacia oleracea, Zea mays, Capsicum annuum [Carrillo 2003]
- acceptors enhance the oxidation reaction several fold, e.g. ferredoxin, flavodoxin, viologens, nitroderivatives, and quinones, that can readily engage in oxygen-dependent redox cycling leading to formation of superoxide; Pisum sativum, Cyanobacteria [Carrillo 2003]
- acceptors enhance the oxidation reaction severalfold, e.g. ferredoxin, flavodoxin, viologens, nitroderivatives, and quinones, that can readily engage in oxygen-dependent redox cycling leading to formation of superoxide; Zea mays [Carrillo 2003]
- low CO2 enhances the expression and activity of FNR and the cyclic photosystem I mediated by FNR; Synechocystis sp. [Liu 2010]
- Fe2+ (Fprs are induced by Fe2+ depletion but not by Fe2+ excess); Pseudomonas putida [Yeom 2009a]
- Fe3+ (0.5 microM Fe(III)-citrate and 0.5 microM Fe(III)-EDTA induces Fprs); Pseudomonas putida [Yeom 2009a]
- Ferredoxin (highly stimulates NADPH oxidation); Spinacia oleracea [Bojko 2003]
- Ferredoxin enhances diaphorase reaction with NADPH, but not with NADH; Desmonostoc muscorum [Melamed-Harel 1985]
- flavodoxin (stimulates about 2fold the reduction of NADP+); Escherichia coli [Carrillo 2003]
- H2O2 (1.0 mM, oxidative stress induces Pseudomonas putida FprA but not FprB); Pseudomonas putida [Yeom 2009a]
- menadione (1.0 mM, oxidative stress induces Pseudomonas putida FprA but not FprB); Pseudomonas putida [Yeom 2009a]
- NaCl (0.51 M and 0.85 M NaCl increases Fpr expression); Pseudomonas putida [Lee 2007b]
- NaCl (moderate NaCl concentrations less than 200 mM at pH 8.0 is more effective for enhancing enzyme activity); Zea mays [Kinoshita 2017]
- NaCl (quinone-dependent activity decreases at concentration below 0.1 M and over 0.5 M); Arthrospira platensis [Morsy 2008]
- NaCl (quinone-dependent activity decreases at concentrations below 0.1 M and over 0.7 M); Cyanidium caldarium [Morsy 2008]
- NADP+ (stimulates binding of reduced ferredoxin and reduction of flavin); Spinacia oleracea [Carrillo 2003]
- paraquat (0.5 mM, oxidative stress induces Pseudomonas putida FprA but not FprB); Pseudomonas putida [Yeom 2009a]
- polylysine (activator of ferredoxin-NADP+ reductase); Spinacia oleracea [Zanetti 1980b]
- sodium cholate (stimulated NADPH oxidation, especially in presence of plastoquinone substrate); Spinacia oleracea [Bojko 2003]
- tert-butyl hydroperoxide (0.5 mM, oxidative stress induces Pseudomonas putida FprA but not FprB); Pseudomonas putida [Yeom 2009a]
- Tic62 (required for FNR binding to thylakoid membranes, FNR-binding motifs, overview); Arabidopsis thaliana [Benz 2010]
- TROL (required for FNR binding to thylakoid membranes, FNR-binding motifs, overview); Arabidopsis thaliana [Benz 2010]

Inhibitors (-):
- FNR is inactivated after prolonged dark exposure; Helianthus annuus [Talts 2007]
- activity decreases with elevated ionic strength; Anabaena sp. [Faro 2002]
- enzyme is activated by light and inactivated by dark; Bryopsis corticulans [Satoh 1981]
- gradual decrease in activity according to biphasic kinetics within 120 min, 80% of maximal activity can be restored by addition of DTNB or fluoresamine, dibromothymoquinone influences the inhibitory pattern and modifies the enzyme conformation; Spinacia oleracea [Grzyb 2003]
- histidine and 2-mercaptoethanol are not inhibitory; Spinacia oleracea [Grzyb 2004]
- induction of FprB expression is not affected by oxidative stress agents, such as paraquat, menadione, H2O2, and t-butyl hydroperoxide; Pseudomonas putida [Lee 2007b]
- inhibited by specific antibodies; Trichormus variabilis [Scherer 1988]
- (2E,6E)-2,6-bis[(thiophen-2-yl)methylidene]cyclohexan-1-one; Xanthomonas citri pv. citri [Martinez-Julvez 2018]
- (E)-([[5-(5-bromothiophen-2-yl)-1,3-thiazol-2-yl]amino]methylidene)amino 4-nitrobenzoate; Xanthomonas citri pv. citri [Martinez-Julvez 2018]
- 1,3-dichloro-2-(4-nitrophenoxy)benzene; Xanthomonas citri pv. citri [Martinez-Julvez 2018]
- 1-(2,6-dimethylphenyl)-3-thiophen-2-ylurea; Xanthomonas citri pv. citri [Martinez-Julvez 2018]
- 1-(3-chloro-4-fluoro-phenyl)-3-(3-chloro-phenyl)-urea; Xanthomonas citri pv. citri [Martinez-Julvez 2018]
- 1-(3-chloro-4-fluorophenyl)-3-[3-(4-chlorophenyl)-4-cyano-5-(methylsulfanyl)thiophen-2-yl]urea; Xanthomonas citri pv. citri [Martinez-Julvez 2018]
- 1-(4-chlorophenyl)-3-[5-(methylsulfanyl)-1,3,4-thiadiazol-2-yl]urea (64% inhibition at 0.370 mM); Brucella ovis [Perez-Amigot 2019]
- 1-(4-fluorophenyl)-3-(5-[(2-oxopropyl)sulfanyl]-1,3,4-thiadiazol-2-yl)urea (25% inhibition at over 1.0 mM); Brucella ovis [Perez-Amigot 2019]
- 1-[3-[([[(4Z)-3,4-dihydro-1H-2-benzothiopyran-4-ylidene]amino]oxy)methyl]-4-methoxyphenyl]ethan-1-one; Xanthomonas citri pv. citri [Martinez-Julvez 2018]
- 1-[5-(4-chloro-benzylsulfanyl)-[1,3,4]thiadiazol-2-yl]-3-(4-chloro-phenyl)-urea; Xanthomonas citri pv. citri [Martinez-Julvez 2018]
- 1-[5-(4-chlorobenzylsulfanyl)-[1,3,4]thiadiazol-2-yl]-3-(4-chlorophenyl)urea (88% inhibition at 0.5 mM); Brucella ovis [Perez-Amigot 2019]
- 2',5'-ADP (competitive inhibition); Anabaena sp. [Serrano 1982]
- 2',5'-ADP (competitive inhibition, but there could also be a non-competitive component caused by binding at a weak secondary NADP+ binding site); Spinacia oleracea [Batie 1986]
- 2',5'-ATP-ribose (competitive inhibition, competitive in forming complexes with reductase); Spinacia oleracea [Batie 1986]
- 2'-AMP; Spinacia oleracea [Shin 1971]
- 2'-AMP (when 2,6-dichlorophenolindophenol serves as electron acceptor); Plasmodium falciparum [Crobu 2009]
- 2-(4-bromothiophen-2-yl)-1,3-dithiolane; Xanthomonas citri pv. citri [Martinez-Julvez 2018]
- 2-([2-[(2-aminophenyl)sulfanyl]-6-nitro-4-(trifluoromethyl)phenyl]sulfanyl)aniline; Xanthomonas citri pv. citri [Martinez-Julvez 2018]
- 2-(benzylamino)-2-(3,4-dichlorophenyl)acetonitrile; Xanthomonas citri pv. citri [Martinez-Julvez 2018]
- 2-(benzylsulfanyl)-5-chloro-1,3-benzothiazole; Xanthomonas citri pv. citri [Martinez-Julvez 2018]
- 2-[(5-([(4-chlorophenyl)carbamoyl]amino)-1,3,4-thiadiazol-2-yl)sulfanyl]acetic acid (poor inhibition); Brucella ovis [Perez-Amigot 2019]
- 2-[(5-([(4-fluorophenyl)carbamoyl]amino)-1,3,4-thiadiazol-2-yl)sulfanyl]-N-methylacetamide (poor inhibition); Brucella ovis [Perez-Amigot 2019]
- 2-[4-(4-chlorophenyl)-2H-1,3-dithiol-2-ylidene]propanedinitrile; Xanthomonas citri pv. citri [Martinez-Julvez 2018]
- 2-amino-4-(4-chlorophenyl)-9-fluoro-4H,5H-pyrano[3,2-c]chromene-3-carbonitrile; Xanthomonas citri pv. citri [Martinez-Julvez 2018]
- 2-chloro-6H-5-thia-7-azatetraphene-12-carboxylic acid; Xanthomonas citri pv. citri [Martinez-Julvez 2018]
- 2-oxo-2-phenylethyl 3-iodobenzoate; Xanthomonas citri pv. citri [Martinez-Julvez 2018]
- 2-phenyl-1,2-benzoselenazol-3-one; Xanthomonas citri pv. citri [Martinez-Julvez 2018]
- 3,5-diethyl 4-[5-[2-chloro-5-(trifluoromethyl)phenyl]furan-2-yl]-2,6-dimethyl-1,4-dihydropyridine-3,5-dicarboxylate; Xanthomonas citri pv. citri [Martinez-Julvez 2018]
- 3-(1-ethynylcyclohexyl)-1-(6-[[(1-ethynylcyclohexyl)carbamoyl]amino]hexyl)urea; Xanthomonas citri pv. citri [Martinez-Julvez 2018]
- 3-(3-chlorophenyl)-1-[2-(thiophene-2-sulfonamido)phenyl]urea; Xanthomonas citri pv. citri [Martinez-Julvez 2018]
- 3-(3-chlorophenyl)-4-cyano-5-(methylsulfanyl)thiophene-2-carboxylic acid; Xanthomonas citri pv. citri [Martinez-Julvez 2018]
- 3-(5-methyl-2-oxo-2,3-dihydro-1,3-benzoxazol-3-yl)-N'-[3-(thiophen-2-yl)-1,2,4-oxadiazole-5-carbonyl]propanehydrazide; Xanthomonas citri pv. citri [Martinez-Julvez 2018]
- 3-[3-[(2,4-dichlorophenyl)sulfanyl]-3-oxopropyl]-2,3-dihydro-1,3-benzoxazol-2-one; Xanthomonas citri pv. citri [Martinez-Julvez 2018]
- 3-amino-5-[(cyanomethyl)sulfanyl]-4-(propane-2-sulfonyl)thiophene-2-carbonitrile; Xanthomonas citri pv. citri [Martinez-Julvez 2018]
- 4-(1,3-dithiolan-2-yl)-2-methoxy-6-nitrophenyl 2,5-dichlorobenzene-1-sulfonate; Xanthomonas citri pv. citri [Martinez-Julvez 2018]
- 4-(2-fluorophenyl)-N,N-bis(propan-2-yl)benzamide; Xanthomonas citri pv. citri [Martinez-Julvez 2018]
- 4-(4-chlorobenzenesulfonyl)-N-(2,4-difluorophenyl)-3-methylthiophene-2-carboxamide; Xanthomonas citri pv. citri [Martinez-Julvez 2018]
- 4-amino-3,5-dichloro-N-(2,4,5-trichlorophenyl)benzamide; Xanthomonas citri pv. citri [Martinez-Julvez 2018]
- 4-bromo-3-[(1E)-[2-(2,4-dichlorophenyl)hydrazin-1-ylidene]methyl]-1-methyl-1H-pyrazole; Xanthomonas citri pv. citri [Martinez-Julvez 2018]
- 4-cyclohexyl-2-[[(2,5-dimethylphenyl)methyl]sulfanyl]-6-oxo-1,6-dihydropyrimidine-5-carbonitrile; Xanthomonas citri pv. citri [Martinez-Julvez 2018]
- 5-methyl-4-phenyl-N-([[3-(trifluoromethyl)phenyl]carbamoyl]amino)-1,3-oxazole-2-carboxamide; Xanthomonas citri pv. citri [Martinez-Julvez 2018]
- [Cr[CN]6]4- (binds to the enzyme); Spinacia oleracea [Armstrong 1986]
- adenosine 2',5'-diphosphate; Zea mays [Maeda 2005]
- association of ferredoxin inhibits binding of NADPH; Spinacia oleracea [Batie 1984b]
- benzalkonium chloride; Xanthomonas citri pv. citri [Martinez-Julvez 2018]
- benzethonium chloride; Xanthomonas citri pv. citri [Martinez-Julvez 2018]
- Butanedione (inhibitor of transhydrogenase and diaphorase activity, reacts with arginine residue involved in binding of pyridine nucleotides); Bumilleriopsis filiformis [Bookjans 1979b]
- Cd2+ (70% inhibition, uncompetitive to dibromothymoquinone, noncompetitive inhibition of NADPH oxidation, Zn2+ diminishes the inhibitory effect for dibromothymoquinone reduction, but enhances inhibition of ferricyanide reduction, inhibitory effect on ferricyanide reduction, but on dibromothymoquinone reduction, is abolished by addition of 2-mercaptoethanol or histidine, inhibition mechnanism, overview); Spinacia oleracea [Grzyb 2004]
- Cd2+ (noncompetitive type of inhibition, effect of cadmium binding is significant disturbance in the electron transfer process from FAD to dibromothymoqinone, but less interference with the reduction of ferricyanide. It causes a strong inhibition of ferredoxin reduction, indicating that Cd-induced changes in the FNR structure disrupt ferredoxin binding. Iodoacetamide blocks the sensitivity to Cd2+ inhibition. pH-Dependent inhibition: to interact with cadmium in a mode which leads to inhibition, the cysteine residues of FNR have to be charged. Almost no inhibition in pH lower than pH 7.7, while in pH higher than pH 8.1 the reduction of activity caused by cadmium ions increases, FNR cysteine-peptide mapping, overview. Triticum aestivum FNR is more sensitive to lower cadmium concentrations than the Spinacia oleracea enzyme); Spinacia oleracea, Triticum aestivum [Grzyb 2011]
- diphosphate (inhibitor of ferredoxin-dependent photoreduction); Spinacia oleracea [Zanetti 1980b]
- disulfodisalicylidenepropane-1,1-diamine (inhibits all reactions except photoreduction of cytochrome c); Spinacia oleracea [Shahak 1981]
- Dithionite; Escherichia coli [Carrillo 2003]
- ethyl 2-[3-(3,4,5-trimethoxyphenyl)propanamido]acetate; Xanthomonas citri pv. citri [Martinez-Julvez 2018]
- ethyl 5-benzamido-4-cyano-3-methyl-1-phenyl-1H-pyrrole-2-carboxylate; Xanthomonas citri pv. citri [Martinez-Julvez 2018]
- Ferredoxin (competitive inhibitor with NADPH in dichlorophenolindophenol reductase reaction); Spinacia oleracea [Zanetti 1980b]
- Ferredoxin (inhibition of electron transfer at higher electron acceptor rate); Escherichia coli [Wan 2002]
- Ferredoxin (oxidized ferredoxin inhibits both the first and second one-electron reduction); Spinacia oleracea [Batie 1984a]
- ferricyanide; Plasmodium falciparum [Milani 2007]
- flavodoxinI/II (inhibition of electron transfer at higher electron acceptor rate); Escherichia coli [Wan 2002]
- guanidine hydrochloride (0.1 M guanidine hydrochloride reduces activity by 30%, 0.2 M guanidine hydrochloride by 60%, and 0.4 M guanidine hydrochloride by 85%, concentrations over 0.7 M guanidine hydrochloride eliminate activity); Toxoplasma gondii [Singh 2009]
- H2CO3; Spinacia oleracea [Zanetti 1981]
- heparin (binds to the enzyme, inhibits ferredoxin and NADPH binding to the enzyme); Spinacia oleracea [Hosler 1985]
- iodoacetamide; Spinacia oleracea, Triticum aestivum [Grzyb 2011]
- K3Fe(CN)6; Plasmodium falciparum [Crobu 2009]
- Mercurials; Spinacia oleracea [Zanetti 1980b]
- methyl 3-[2-(thiophen-2-yl)acetamido]thiophene-2-carboxylate; Xanthomonas citri pv. citri [Martinez-Julvez 2018]
- Mg2+ (inhibits reduction of plastoquinone incorporated into sodium cholate micelles); Spinacia oleracea [Bojko 2003]
- MgCl2 (inhibits at lower salt concentrations); Raphanus sativus [Morigasaki 1990]
- myristyltrimethylammonium bromide (inhibits reduction of plastoquinone almost completely at 15 mM); Spinacia oleracea [Bojko 2003]
- N-(2-[[3-cyano-6-methyl-5-(2-methyl-1,3-thiazol-4-yl)pyridin-2-yl]sulfanyl]ethyl)-3-(trifluoromethyl)benzene-1-sulfonamide; Xanthomonas citri pv. citri [Martinez-Julvez 2018]
- N-(2H-1,3-benzodioxol-5-yl)-4,6-dimethyl-1H-indole-2-carboxamide; Xanthomonas citri pv. citri [Martinez-Julvez 2018]
- N-(4-butyl-2-methylphenyl)-2-[(5-cyano-4-cyclohexyl-6-oxo-1,6-dihydropyrimidin-2-yl)sulfanyl]acetamide; Xanthomonas citri pv. citri [Martinez-Julvez 2018]
- N-[2-[3-(4-chlorophenyl)-1,2,4-oxadiazol-5-yl]phenyl]-2,2,2-trifluoroacetamide; Xanthomonas citri pv. citri [Martinez-Julvez 2018]
- N-[3,5-bis(trifluoromethyl)phenyl]-2-[(5-chloro-1,3-benzoxazol-2-yl)sulfanyl]acetamide; Xanthomonas citri pv. citri [Martinez-Julvez 2018]
- N-[3-(4-chlorophenyl)-4-cyano-5-(methylsulfanyl)thiophen-2-yl]morpholine-4-carboxamide; Xanthomonas citri pv. citri [Martinez-Julvez 2018]
- N-[4-cyano-5-(methylthio)-2-thienyl]-N'-[3-(trifluoromethyl)phenyl]urea; Xanthomonas citri pv. citri [Martinez-Julvez 2018]
- N-ethyl-3(3-dimethylaminopropyl)carbodiimide; Spinacia oleracea [Zanetti 1984]
- N-ethylmaleimide; Synechocystis sp. [Liu 2010]
- N6-(6-aminohexyl)-2',5'-ADP (competitive inhibition); Anabaena sp. [Serrano 1982]
- NaCl (ferredoxin-dependent activity decreases with increasing NaCl concentration and disappears at concentrations over 0.5 M NaCl); Arthrospira platensis, Cyanidium caldarium [Morsy 2008]
- NaCl (high concentration); Synechococcus sp. [Koike 1980]
- NADH; Spinacia oleracea [Carrillo 2003]
- NADPH; Brucella ovis [Perez-Amigot 2019]
- NADPH (reversible inhibition, is turned to irreversible in presence of 4 M urea); Spinacia oleracea [Carrillo 2003]
- octylglucoside (inhibits reduction of plastoquinone); Spinacia oleracea [Bojko 2003]
- oxidized ferredoxin (inhibits binding of reduced ferredoxin and reduction of flavin); Spinacia oleracea [Carrillo 2003]
- rubredoxin (substrate inhibition is observed with electron donor NADPH); Bacillus subtilis [Ittarat 2021]
- rubredoxin (substrate inhibition is observed with electron donor NADPH, but not with NADH); Chlorobaculum tepidum [Ittarat 2021]
- SDS (inhibits reduction of plastoquinone almost completely at 15 mM); Spinacia oleracea [Bojko 2003]
- sorbitol (0.25M); Bryopsis corticulans [Satoh 1981]
- Triazine dyes (competitive inhibition of diaphorase activity); Spinacia oleracea [Carrillo 1983]
- Triazine dyes (interaction with the enzyme, competitive inhibitor of NADPH in ferricyanide reduction assays); Spinacia oleracea [Levy 1988]
- Triton X-100 (inhibits reduction of plastoquinone); Spinacia oleracea [Bojko 2003]
- Urea (1 M urea reduces activity by 20%, 2 M urea by 40%, and 3 M urea by 80%, concentrations over 5 M urea eliminate activity); Toxoplasma gondii [Singh 2009]
- Zn2+ (80% inhibition); Spinacia oleracea [Grzyb 2004]

Ki:
- 0.024 mM for 2'-AMP (when 2,6-dichlorophenolindophenol serves as electron acceptor); Plasmodium falciparum [Crobu 2009]
- 0.05-0.1 mM for Ferredoxin (pH 8.0, 25°C); Escherichia coli [Wan 2002]
- 0.05-0.1 mM for flavodoxin I (pH 8.0, 25°C); Escherichia coli [Wan 2002]
- 0.05-0.1 mM for flavodoxin II (pH 8.0, 25°C); Escherichia coli [Wan 2002]
- 0.052 mM for NADPH (pH 7.4, 25°C, recombinant enzyme); Brucella ovis [Perez-Amigot 2019]
- 0.185 mM for ferricyanide (25°C, pH 8.2, cosubstrate NADH); Plasmodium falciparum [Milani 2007]
- 0.23 mM for ferricyanide (25°C, pH 8.2, cosubstrate NADPH); Plasmodium falciparum [Milani 2007]
- 0.23 mM for K3Fe(CN)6; Plasmodium falciparum [Crobu 2009]
- 1.72 mM for Cd2+ (pH 8.7, temperature not specified in the publication); Triticum aestivum, Spinacia oleracea [Grzyb 2011]

IC50:
- 0.011 mM for N-[2-[3-(4-chlorophenyl)-1,2,4-oxadiazol-5-yl]phenyl]-2,2,2-trifluoroacetamide (with oxidized 2,6-dichlorophenolindophenol as cosubstrate, at pH 8.0 and 25°C); Xanthomonas citri pv. citri [Martinez-Julvez 2018]
- 0.014 mM for 3,5-diethyl 4-[5-[2-chloro-5-(trifluoromethyl)phenyl]furan-2-yl]-2,6-dimethyl-1,4-dihydropyridine-3,5-dicarboxylate (with oxidized 2,6-dichlorophenolindophenol as cosubstrate, at pH 8.0 and 25°C); Xanthomonas citri pv. citri [Martinez-Julvez 2018]
- 0.017 mM for N-(2-[[3-cyano-6-methyl-5-(2-methyl-1,3-thiazol-4-yl)pyridin-2-yl]sulfanyl]ethyl)-3-(trifluoromethyl)benzene-1-sulfonamide (with oxidized 2,6-dichlorophenolindophenol as cosubstrate, at pH 8.0 and 25°C); Xanthomonas citri pv. citri [Martinez-Julvez 2018]
- 0.029 mM for 2-chloro-6H-5-thia-7-azatetraphene-12-carboxylic acid (with oxidized 2,6-dichlorophenolindophenol as cosubstrate, at pH 8.0 and 25°C); Xanthomonas citri pv. citri [Martinez-Julvez 2018]
- 0.033 mM for methyl 3-[2-(thiophen-2-yl)acetamido]thiophene-2-carboxylate (with oxidized 2,6-dichlorophenolindophenol as cosubstrate, at pH 8.0 and 25°C); Xanthomonas citri pv. citri [Martinez-Julvez 2018]
- 0.035 mM for 4-cyclohexyl-2-[[(2,5-dimethylphenyl)methyl]sulfanyl]-6-oxo-1,6-dihydropyrimidine-5-carbonitrile (with oxidized 2,6-dichlorophenolindophenol as cosubstrate, at pH 8.0 and 25°C); Xanthomonas citri pv. citri [Martinez-Julvez 2018]
- 0.045 mM for 1-(3-chloro-4-fluorophenyl)-3-[3-(4-chlorophenyl)-4-cyano-5-(methylsulfanyl)thiophen-2-yl]urea (with oxidized 2,6-dichlorophenolindophenol as cosubstrate, at pH 8.0 and 25°C); Xanthomonas citri pv. citri [Martinez-Julvez 2018]
- 0.053 mM for N-(2H-1,3-benzodioxol-5-yl)-4,6-dimethyl-1H-indole-2-carboxamide (with oxidized 2,6-dichlorophenolindophenol as cosubstrate, at pH 8.0 and 25°C); Xanthomonas citri pv. citri [Martinez-Julvez 2018]
- 0.058 mM for (2E,6E)-2,6-bis[(thiophen-2-yl)methylidene]cyclohexan-1-one (with oxidized 2,6-dichlorophenolindophenol as cosubstrate, at pH 8.0 and 25°C); Xanthomonas citri pv. citri [Martinez-Julvez 2018]
- 0.08 mM for 1,3-dichloro-2-(4-nitrophenoxy)benzene (with oxidized 2,6-dichlorophenolindophenol as cosubstrate, at pH 8.0 and 25°C); Xanthomonas citri pv. citri [Martinez-Julvez 2018]
- 0.089 mM for 3-amino-5-[(cyanomethyl)sulfanyl]-4-(propane-2-sulfonyl)thiophene-2-carbonitrile (with oxidized 2,6-dichlorophenolindophenol as cosubstrate, at pH 8.0 and 25°C); Xanthomonas citri pv. citri [Martinez-Julvez 2018]
- 0.09 mM for 2-(4-bromothiophen-2-yl)-1,3-dithiolane (with oxidized 2,6-dichlorophenolindophenol as cosubstrate, at pH 8.0 and 25°C); Xanthomonas citri pv. citri [Martinez-Julvez 2018]
- 0.091 mM for (E)-([[5-(5-bromothiophen-2-yl)-1,3-thiazol-2-yl]amino]methylidene)amino 4-nitrobenzoate (with oxidized 2,6-dichlorophenolindophenol as cosubstrate, at pH 8.0 and 25°C); Xanthomonas citri pv. citri [Martinez-Julvez 2018]
- 0.11 mM for benzethonium chloride (with oxidized 2,6-dichlorophenolindophenol as cosubstrate, at pH 8.0 and 25°C); Xanthomonas citri pv. citri [Martinez-Julvez 2018]
- 0.14 mM for 4-(1,3-dithiolan-2-yl)-2-methoxy-6-nitrophenyl 2,5-dichlorobenzene-1-sulfonate (with oxidized 2,6-dichlorophenolindophenol as cosubstrate, at pH 8.0 and 25°C); Xanthomonas citri pv. citri [Martinez-Julvez 2018]
- 0.15 mM for 1-(4-chlorophenyl)-3-[5-(methylsulfanyl)-1,3,4-thiadiazol-2-yl]urea (pH 7.4, 25°C, recombinant enzyme); Brucella ovis [Perez-Amigot 2019]
- 0.15 mM for 1-[3-[([[(4Z)-3,4-dihydro-1H-2-benzothiopyran-4-ylidene]amino]oxy)methyl]-4-methoxyphenyl]ethan-1-one (with oxidized 2,6-dichlorophenolindophenol as cosubstrate, at pH 8.0 and 25°C); Xanthomonas citri pv. citri [Martinez-Julvez 2018]
- 0.15 mM for 2-([2-[(2-aminophenyl)sulfanyl]-6-nitro-4-(trifluoromethyl)phenyl]sulfanyl)aniline (with oxidized 2,6-dichlorophenolindophenol as cosubstrate, at pH 8.0 and 25°C); Xanthomonas citri pv. citri [Martinez-Julvez 2018]
- 0.15 mM for 3-[3-[(2,4-dichlorophenyl)sulfanyl]-3-oxopropyl]-2,3-dihydro-1,3-benzoxazol-2-one (with oxidized 2,6-dichlorophenolindophenol as cosubstrate, at pH 8.0 and 25°C); Xanthomonas citri pv. citri [Martinez-Julvez 2018]
- 0.15 mM for 4-amino-3,5-dichloro-N-(2,4,5-trichlorophenyl)benzamide (with oxidized 2,6-dichlorophenolindophenol as cosubstrate, at pH 8.0 and 25°C); Xanthomonas citri pv. citri [Martinez-Julvez 2018]
- 0.15 mM for 4-bromo-3-[(1E)-[2-(2,4-dichlorophenyl)hydrazin-1-ylidene]methyl]-1-methyl-1H-pyrazole (with oxidized 2,6-dichlorophenolindophenol as cosubstrate, at pH 8.0 and 25°C); Xanthomonas citri pv. citri [Martinez-Julvez 2018]
- 0.15 mM for N-[3,5-bis(trifluoromethyl)phenyl]-2-[(5-chloro-1,3-benzoxazol-2-yl)sulfanyl]acetamide (with oxidized 2,6-dichlorophenolindophenol as cosubstrate, at pH 8.0 and 25°C); Xanthomonas citri pv. citri [Martinez-Julvez 2018]
- 0.16 mM for 1-[5-(4-chlorobenzylsulfanyl)-[1,3,4]thiadiazol-2-yl]-3-(4-chlorophenyl)urea (pH 7.4, 25°C, recombinant enzyme); Brucella ovis [Perez-Amigot 2019]
- 0.18 mM for 2-(benzylamino)-2-(3,4-dichlorophenyl)acetonitrile (with oxidized 2,6-dichlorophenolindophenol as cosubstrate, at pH 8.0 and 25°C); Xanthomonas citri pv. citri [Martinez-Julvez 2018]
- 0.2 mM for ethyl 5-benzamido-4-cyano-3-methyl-1-phenyl-1H-pyrrole-2-carboxylate (with oxidized 2,6-dichlorophenolindophenol as cosubstrate, at pH 8.0 and 25°C); Xanthomonas citri pv. citri [Martinez-Julvez 2018]
- 0.21 mM for 2-amino-4-(4-chlorophenyl)-9-fluoro-4H,5H-pyrano[3,2-c]chromene-3-carbonitrile (with oxidized 2,6-dichlorophenolindophenol as cosubstrate, at pH 8.0 and 25°C); Xanthomonas citri pv. citri [Martinez-Julvez 2018]
- 0.25 mM for 2-(benzylsulfanyl)-5-chloro-1,3-benzothiazole (with oxidized 2,6-dichlorophenolindophenol as cosubstrate, at pH 8.0 and 25°C); Xanthomonas citri pv. citri [Martinez-Julvez 2018]
- 0.25 mM for 5-methyl-4-phenyl-N-([[3-(trifluoromethyl)phenyl]carbamoyl]amino)-1,3-oxazole-2-carboxamide (with oxidized 2,6-dichlorophenolindophenol as cosubstrate, at pH 8.0 and 25°C); Xanthomonas citri pv. citri [Martinez-Julvez 2018]
- 0.3 mM for 2-phenyl-1,2-benzoselenazol-3-one (with oxidized 2,6-dichlorophenolindophenol as cosubstrate, at pH 8.0 and 25°C); Xanthomonas citri pv. citri [Martinez-Julvez 2018]
- 0.3 mM for benzalkonium chloride (with oxidized 2,6-dichlorophenolindophenol as cosubstrate, at pH 8.0 and 25°C); Xanthomonas citri pv. citri [Martinez-Julvez 2018]
- 0.32 mM for 2-[(5-([(4-fluorophenyl)carbamoyl]amino)-1,3,4-thiadiazol-2-yl)sulfanyl]-N-methylacetamide (pH 7.4, 25°C, recombinant enzyme); Brucella ovis [Perez-Amigot 2019]
- 0.43 mM for 1-(4-fluorophenyl)-3-(5-[(2-oxopropyl)sulfanyl]-1,3,4-thiadiazol-2-yl)urea (pH 7.4, 25°C, recombinant enzyme); Brucella ovis [Perez-Amigot 2019]
- 0.45 mM for 3-(1-ethynylcyclohexyl)-1-(6-[[(1-ethynylcyclohexyl)carbamoyl]amino]hexyl)urea (with oxidized 2,6-dichlorophenolindophenol as cosubstrate, at pH 8.0 and 25°C); Xanthomonas citri pv. citri [Martinez-Julvez 2018]
- 0.604 mM for 2-[4-(4-chlorophenyl)-2H-1,3-dithiol-2-ylidene]propanedinitrile (with oxidized 2,6-dichlorophenolindophenol as cosubstrate, at pH 8.0 and 25°C); Xanthomonas citri pv. citri [Martinez-Julvez 2018]
- 0.63 mM for 2-oxo-2-phenylethyl 3-iodobenzoate (with oxidized 2,6-dichlorophenolindophenol as cosubstrate, at pH 8.0 and 25°C); Xanthomonas citri pv. citri [Martinez-Julvez 2018]
- 0.652 mM for N-(4-butyl-2-methylphenyl)-2-[(5-cyano-4-cyclohexyl-6-oxo-1,6-dihydropyrimidin-2-yl)sulfanyl]acetamide (with oxidized 2,6-dichlorophenolindophenol as cosubstrate, at pH 8.0 and 25°C); Xanthomonas citri pv. citri [Martinez-Julvez 2018]
- 1 mM for 4-(2-fluorophenyl)-N,N-bis(propan-2-yl)benzamide (with oxidized 2,6-dichlorophenolindophenol as cosubstrate, at pH 8.0 and 25°C); Xanthomonas citri pv. citri [Martinez-Julvez 2018]
- 1.9 mM for 2-[(5-([(4-chlorophenyl)carbamoyl]amino)-1,3,4-thiadiazol-2-yl)sulfanyl]acetic acid (pH 7.4, 25°C, recombinant enzyme); Brucella ovis [Perez-Amigot 2019]
- 1.92 mM for ethyl 2-[3-(3,4,5-trimethoxyphenyl)propanamido]acetate (with oxidized 2,6-dichlorophenolindophenol as cosubstrate, at pH 8.0 and 25°C); Xanthomonas citri pv. citri [Martinez-Julvez 2018]
- 2.72 mM for 3-(5-methyl-2-oxo-2,3-dihydro-1,3-benzoxazol-3-yl)-N'-[3-(thiophen-2-yl)-1,2,4-oxadiazole-5-carbonyl]propanehydrazide (with oxidized 2,6-dichlorophenolindophenol as cosubstrate, at pH 8.0 and 25°C); Xanthomonas citri pv. citri [Martinez-Julvez 2018]

References:
[Koike 1980] Koike, H.; Katoh, S. Thermal properties of NADP:ferredoxin oxidoreductase and ferredoxin isolated from a thermophilic blue-green alga (1980), Photosynth. Res., 1, 163-170.
[Scherer 1988] Scherer, S.; Alpes, I.; Sadowski, H.; B๖ger, P. Ferredoxin-NADP+ oxidoreductase is the respiratory NADPH dehydrogenase of the cyanobacterium Anabaena variabilis (1988), Arch. Biochem. Biophys., 267, 228-235.
[Armstrong 1986] Armstrong, F.A.; Corbett, S.G. Inhibition of ferredoxin: NADP+ reductase activity by the hexacyanochromate (III) ion (1986), Biochem. Biophys. Res. Commun., 141, 578-583.
[Hosler 1985] Hosler, J.P.; Yocum, C.F. Heparin inhibition of ferredoxin-NADP reductase in chloroplast thylakoid membranes (1985), Arch. Biochem. Biophys., 236, 473-478.
[Satoh 1981] Satoh, K. Fluorescence induction and activity of ferredoxin-NADP+ reductase in Bryopsis chloroplasts (1981), Biochim. Biophys. Acta, 638, 327-333.
[Shahak 1981] Shahak, Y.; Crowther, D.; Hind, G. The involvement of ferredoxin-NADP+ reductase in cyclic electron transport in chloroplasts (1981), Biochim. Biophys. Acta, 636, 234-243.
[Morigasaki 1990] Morigasaki, S.; Takata, K.; Suzuki, T.; Wada, K. Purification and characterization of a ferredoxin-NADP+ oxidoreductase-like enzyme from radish root tissues (1990), Plant Physiol., 93, 896-901.
[Levy 1988] Levy, L.M.; Bets, G.F. Interaction of NADPH and triazine dyes with ferredoxin-NADP+ oxidoreductase (1988), Biochim. Biophys. Acta, 955, 236-242.
[Batie 1984a] Batie, C.J.; Kamin, H. Electron transfer by ferredoxin:NADP+ reductase. Rapid-reaction evidence for participation of a ternary complex (1984), J. Biol. Chem., 259, 11976-11985.
[Carrillo 1983] Carrillo, N.; Vallejos, R.H. Interaction of ferredoxin-NADP+ oxidoreductase with triazine dyes. A rapid purification method by affinity chromatography (1983), Biochim. Biophys. Acta, 742, 285-294.
[Serrano 1982] Serrano, A.; Rivas, J. Purification of ferredoxin-NADP+ oxidoreductase from cyanobacteria by affinity chromatography on 2,5-ADP-sepharose 4B (1982), Anal. Biochem., 126, 109-115.
[Zanetti 1981] Zanetti, G. The reduction of iodonitrotetrazolium chloride by ferredoxin-NADP+ reductase: a new tool for the characterization of the spinach chloroplast flavoprotein (1981), Plant Sci. Lett., 23, 55-61.
[Zanetti 1980b] Zanetti, G.; Curti, B. Ferredoxin-NADP+ oxidoreductase (1980), Methods Enzymol., 69, 250-255.
[Shin 1971] Shin, M. Ferredoxin-NADP reductase from spinach (1971), Methods Enzymol., 23, 440-447.
[Zanetti 1984] Zanetti, G.; Aliverti, A.; Curti, B. A cross-linked complex eetween ferredoxin and ferredoxin-NADP+ reductase (1984), J. Biol. Chem., 259, 6153-6157.
[Melamed-Harel 1985] Melamed-Harel, H.; Tel-Or, E.; San Pietro, A. Effect of ferredoxin on the diaphorase activity of cyanobacterial ferredoxin-NADP reductase (1985), Plant Physiol., 77, 229-231.
[Batie 1984b] Batie, C.J.; Kamin, H. Ferredoxin-NADP+ reductase (1984), J. Biol. Chem., 259, 8832-8839.
[Batie 1986] Batie, C.J.; Kamin, H. Association of ferredoxin-NADP+ reductase with NADP(H) specificity and oxidation-reduction properties (1986), J. Biol. Chem., 261, 11214-11223.
[Bookjans 1979b] Bookjans, G.; B๖ger,P. Complex-forming properties of butanedione-modified ferredoxin-NADP+ reductase with NADP+ and ferredoxin (1979), Arch. Biochem. Biophys., 194, 387-393.
[Wan 2002] Wan, J.T.; Jarrett, J.T. Electron acceptor specificity of ferredoxin (flavodoxin):NADP+ oxidoreductase from Escherichia coli (2002), Arch. Biochem. Biophys., 406, 116-126.
[Faro 2002] Faro, M.; Frago, S.; Mayoral, T.; Hermoso, J.A.; Sanz-Aparicio, J.; Gomez-Moreno, C.; Medina, M. Probing the role of glutamic acid 139 of Anabaena ferredoxin-NADP+ reductase in the interaction with substrates (2002), Eur. J. Biochem., 269, 4938-4947.
[Carrillo 2003] Carrillo, N.; Ceccarelli, E.A. Open questions in ferredoxin-NADP+ reductase catalytic mechanism (2003), Eur. J. Biochem., 270, 1900-1915.
[Grzyb 2004] Grzyb, J.; Waloszek, A.; Latowski, D.; Wieckowski, S. Effect of cadmium on ferredoxin:NADP+ oxidoreductase activity (2004), J. Inorg. Biochem., 98, 1338-1346.
[Grzyb 2003] Grzyb, J.; Bojko, M.; Wieckowski, S. Effects of amino and thiol group reagents on the ferredoxin:NADP+ oxidoreductase catalysed reduction of dibromothymoquinone (2003), Photosynthetica, 41, 627-630.
[Bojko 2003] Bojko, M.; Kruk, J.; Wieckowski, S. Plastoquinones are effectively reduced by ferredoxin:NADP+ oxidoreductase in the presence of sodium cholate micelles. Significance for cyclic electron transport and chlororespiration (2003), Phytochemistry, 64, 1055-1060.
[Maeda 2005] Maeda, M.; Lee, Y.H.; Ikegami, T.; Tamura, K.; Hoshino, M.; Yamazaki, T.; Nakayama, M.; Hase, T.; Goto, Y. Identification of the N- and C-terminal substrate binding segments of ferredoxin-NADP+ reductase by NMR (2005), Biochemistry, 44, 10644-10653.
[Milani 2007] Milani, M.; Balconi, E.; Aliverti, A.; Mastrangelo, E.; Seeber, F.; Bolognesi, M.; Zanetti, G. Ferredoxin-NADP(+) reductase from Plasmodium falciparum undergoes NADP(+)-dependent dimerization and inactivation: functional and crystallographic analysis (2007), J. Mol. Biol., 367, 501-513.
[Lee 2007b] Lee, Y.; Yeom, J.; Kang, Y.S.; Kim, J.; Sung, J.S.; Jeon, C.O.; Park, W. Molecular characterization of fprB (ferredoxin-NADP+ reductase) in Pseudomonas putida KT2440 (2007), J. Microbiol. Biotechnol., 17, 1504-1512.
[Talts 2007] Talts, E.; Oja, V.; Raemma, H.; Rasulov, B.; Anijalg, A.; Laisk, A. Dark inactivation of ferredoxin-NADP reductase and cyclic electron flow under far-red light in sunflower leaves (2007), Photosynth. Res., 94, 109-120.
[Crobu 2009] Crobu, D.; Canevari, G.; Milani, M.; Pandini, V.; Vanoni, M.A.; Bolognesi, M.; Zanetti, G.; Aliverti, A. Plasmodium falciparum ferredoxin-NADP+ reductase His286 plays a dual role in NADP(H) binding and catalysis (2009), Biochemistry, 48, 9525-9533.
[Yeom 2009a] Yeom, J.; Jeon, C.O.; Madsen, E.L.; Park, W. Ferredoxin-NADP+ reductase from Pseudomonas putida functions as a ferric reductase (2009), J. Bacteriol., 191, 1472-1479.
[Singh 2009] Singh, K.; Bhakuni, V. Guanidine hydrochloride- and urea-induced unfolding of Toxoplasma gondii ferredoxin-NADP+ reductase: stabilization of a functionally inactive holo-intermediate (2009), J. Biochem., 145, 721-731.
[Morsy 2008] Morsy, F.; Nakajima, M.; Yoshida, T.; Fujiwara, T.; Sakamoto, T.; Wada, K. Subcellular localization of ferredoxin-NADP+ oxidoreductase in phycobilisome retaining oxygenic photosysnthetic organisms (2008), Photosynth. Res., 95, 73-85.
[Liu 2010] Liu, Y.; Ma, W.; Mi, H. Increase of the expression and activity of ferredoxin-NADP+ oxidoreductase in the cells adapted to low CO2 in the cyanobacterium Synechocystis 6803 (2010), Photosynthetica, 48, 417-420.
[Grzyb 2011] Grzyb, J.; Bojko, M.; Waloszek, A.; Strzalka, K. Ferredoxin:NADP+ oxidoreductase as a target of Cd2+ inhibitory action - biochemical studies (2011), Phytochemistry, 72, 14-20.
[Benz 2010] Benz, J.P.; Lintala, M.; Soll, J.; Mulo, P.; Boelter, B. A new concept for ferredoxin-NADP(H) oxidoreductase binding to plant thylakoids (2010), Trends Plant Sci., 15, 608-613.
[Kinoshita 2017] Kinoshita, M.; Kim, J.Y.; Kume, S.; Lin, Y.; Mok, K.H.; Kataoka, Y.; Ishimori, K.; Markova, N.; Kurisu, G.; Hase, T.; Lee, Y.H. Energetic basis on interactions between ferredoxin and ferredoxin NADP+ reductase at varying physiological conditions (2017), Biochem. Biophys. Res. Commun., 482, 909-915 .
[Martinez-Julvez 2018] Martinez-Julvez, M.; Goñi, G.; Perez-Amigot, D.; Laplaza, R.; Ionescu, I.; Petrocelli, S.; Tondo, M.; Sancho, J.; Orellano, E.; Medina, M. Identification of inhibitors targeting ferredoxin-NADP+ reductase from the Xanthomonas citri subsp. citri phytopathogenic bacteria (2018), Molecules, 23, E19 .
[Ittarat 2021] Ittarat, W.; Sato, T.; Kitashima, M.; Sakurai, H.; Inoue, K.; Seo, D. Rubredoxin from the green sulfur bacterium Chlorobaculum tepidum donates a redox equivalent to the flavodiiron protein in an NAD(P)H dependent manner via ferredoxin-NAD(P)+ oxidoreductase (2021), Arch. Microbiol., 203, 799-808 .
[Perez-Amigot 2019] Perez-Amigot, D.; Taleb, V.; Boneta, S.; Anoz-Carbonell, E.; Sebastian, M.; Velazquez-Campoy, A.; Polo, V.; Martinez-Julvez, M.; Medina, M. Towards the competent conformation for catalysis in the ferredoxin-NADP+ reductase from the Brucella ovis pathogen (2019), Biochim. Biophys. Acta, 1860, 148058.